Organism: Nitratiruptor sp. (strain SB155-2)

Sub-pathway: D-glycero-alpha-D-manno-heptose 7-phosphate and D-glycero-beta-D-manno-heptose 7-phosphate from sedoheptulose 7-phosphate
Step 1 of 1: Phosphoheptose isomerase, gene gmhA (NIS_1447), UniProt A6Q4Z5, EC 5.3.1.28
  2 D-sedoheptulose 7-phosphate = D-glycero-alpha-D-manno-heptose 7-phosphate + D-glycero-beta-D-manno-heptose 7-phosphate [RHEA:27489]
  Cofactors: Zn(2+)
  Location: Cytoplasm
  Evidence for the pathway: by sequence model

Pathway: D-glycero-D-manno-heptose 7-phosphate biosynthesis (carbohydrate biosynthesis) in Nitratiruptor sp. (strain SB155-2).
